One subsystem of iJN746, a genome-scale metabolic model of Pseudomonas putida KT2440: 18 reactions and 9 genes.

1. Isoleucine transaminase, EC 2.6.1.42
   2-Oxoglutarate + L-Isoleucine <-> (S)-3-Methyl-2-oxopentanoate + L-Glutamate  (cytosol)
   Genes: ilvE [PP_3511]

2. 2-oxoisovalerate dehydrogenase (acylating; 3-methyl-2-oxopentanoate), EC 1.2.1.25
   (S)-3-Methyl-2-oxopentanoate + CoA + NAD+ -> 2-Methylbutanoyl-CoA + CO2 + NADH  (cytosol)
   Genes: bkdB [PP_4403] and lpdV [PP_4404] and (bkdA1 [PP_4401] and bkdA2 [PP_4402])

3. 2-oxoisovalerate dehydrogenase (acylating; 3-methyl-2-oxopentanoate), EC 1.3.99.3
   2-Methylbutanoyl-CoA + FAD -> Trans-2-Methylbut-2-enoyl-CoA + FADH2  (cytosol)

4. 2 Methylprop 2 enoyl CoA  2 Methylbut 2 enoyl CoA, EC 4.2.1.17
   Trans-2-Methylbut-2-enoyl-CoA + H2O -> (S)-3-Hydroxy-2-methylbutyryl-CoA  (cytosol)

5. 3 hydroxyacyl CoA dehydrogenase  2 Methylacetoacetyl CoA, EC 1.1.1.35, 1.1.1.178
   (S)-3-Hydroxy-2-methylbutyryl-CoA + NAD+ <-> 2-Methyl-3-acetoacetyl-CoA + H+ + NADH  (cytosol)

6. 2-Methylacetyl-CoA thiolase, EC 2.3.1.9, 2.3.1.16
   2-Methyl-3-acetoacetyl-CoA + CoA -> Acetyl-CoA + Propanoyl-CoA  (cytosol)

7. Leucine transaminase, EC 2.6.1.42, 2.6.1.6, 2.6.1.67
   2-Oxoglutarate + L-Leucine <-> 4-Methyl-2-oxopentanoate + L-Glutamate  (cytosol)
   Genes: ilvE [PP_3511]

8. 2-oxoisovalerate dehydrogenase (acylating; 4-methyl-2-oxopentaoate), EC 1.2.1.25
   4-Methyl-2-oxopentanoate + CoA + NAD+ <-> CO2 + Isovaleryl-CoA + NADH  (cytosol)
   Genes: bkdB [PP_4403] and lpdV [PP_4404] and (bkdA1 [PP_4401] and bkdA2 [PP_4402])

9. 3-Methylbutanoyl-CoA:(acceptor) 2,3-oxidoreductase, EC 1.3.99.10, 1.3.8.7, 1.3.8.4
   FAD + Isovaleryl-CoA -> 3-Methylbut-2-enoyl-CoA + FADH2  (cytosol)
   Genes: ivd [PP_4064]

10. Methylcrotonoyl-CoA carboxylase, EC 6.4.1.4
   3-Methylbut-2-enoyl-CoA + ATP + Bicarbonate -> 3-Methylglutaconyl-CoA + ADP + H+ + Phosphate  (cytosol)

11. Methylglutaconyl-CoA hydratase, EC 4.2.1.18
   3-Methylglutaconyl-CoA + H2O -> Hydroxymethylglutaryl CoA  (cytosol)

12. Valine transaminase, EC 2.6.1.42, 2.6.1.6
   2-Oxoglutarate + L-Valine <-> 3-Methyl-2-oxobutanoate + L-Glutamate  (cytosol)
   Genes: ilvE [PP_3511]

13. 2-oxoisovalerate dehydrogenase (acylating; 3-methyl-2-oxobutanoate), EC 1.2.1.25
   3-Methyl-2-oxobutanoate + CoA + NAD+ -> CO2 + Isobutyryl-CoA + NADH  (cytosol)
   Genes: bkdB [PP_4403] and lpdV [PP_4404] and (bkdA1 [PP_4401] and bkdA2 [PP_4402])

14. Acyl CoA dehydrogenase  isobutyryl CoA, EC 1.3.99.2
   2 Isobutyryl-CoA + O2 -> 2 2-Methylprop-2-enoyl-CoA + 2 H2O  (cytosol)

15. 3-hydroxyacyl-CoA dehydratase (3-hydroxyisobutyryl-CoA) (mitochondria), EC 4.2.1.17
   2-Methylprop-2-enoyl-CoA + H2O -> (S)-3-Hydroxyisobutyryl-CoA  (cytosol)

16. 3-hydroxyisobutyryl-CoA hydrolase, EC 3.1.2.4
   (S)-3-Hydroxyisobutyryl-CoA + H2O -> 3-Hydroxy-2-methylpropanoate + CoA + H+  (cytosol)

17. 3-hydroxyisobutyrate dehydrogenase, EC 1.1.1.35
   3-Hydroxy-2-methylpropanoate + NAD+ -> H+ + (S)-Methylmalonate semialdehyde + NADH  (cytosol)
   Genes: mmsB [PP_4666]

18. (S)-Methylmalonate semialdehyde:NAD+ oxidoreductase (CoA-propanoylating), EC 1.2.1.27
   CoA + (S)-Methylmalonate semialdehyde + NAD+ -> CO2 + NADH + Propanoyl-CoA  (cytosol)
   Genes: mmsA-2 [PP_4667] or mmsA-1 [PP_0597]

Genes: ilvE, mmsB, mmsA-2, mmsA-1, ivd, bkdB, lpdV, bkdA1, bkdA2

Subsystem: Valine, leucine and isoleucine degradation